FOXE3 (forkhead box E3)
Signalling relations curated in SPIKE. Organism: Homo sapiens.

Upstream: ZEB2 activates (+) FOXE3 by transcription regulation. In the lens placode [Yoshimoto 2005, PMID 16162653]
Upstream: MAB21L1 activates (+) FOXE3 by transcription regulation [Yamada 2003, PMID 12642482]
Upstream: PAX6 activates (+) FOXE3 by transcription regulation [Ormestad M 2002, PMID 11980846]